Caption: (a) Twenty-four hours after training, the membrane potential of the CGC soma and proximal axonal segments are persistently depolarized (indicated by green outlines) allowing the gating in of CS-evoked sensory input to the CBI cells (Cerebral Buccal Interneurons). The CBIs in turn activate interneurons of the feeding central pattern generator (CPG) to generate the rhythmic motor pattern underlying the conditioned feeding response to the CS. Unconditioned food stimuli (such as sucrose) activate feeding via a parallel pathway not affected by classical conditioning. MNs, motoneurons of the feeding system. (b) Treatment with Aβ 25-35 and Aβ 1-42 at 24 hours after training both lead to memory loss 24 hours later (no feeding response to CS). Aβ 25-35, but not Aβ 1-42, targets the CGC soma and resets its membrane potential to the untrained level resulting in the removal of downstream effects of the depolarized soma membrane, which prevents the conditioned feeding response to be activated by the CS. Aβ 1-42 does not affect the CGC soma and may exert its memory impairing effect by affecting the SN to CGC, CGC to SN and/or SN to CBI synapses (areas in blue circles), which also may be affected by Aβ 25-35 in addition to its primary effect on somal membrane potential. Neither peptide affects the US pathway, the CBIs, the feeding CPG, or motoneurons and the synapses connecting these components of the feeding network and therefore the animals remain capable of responding to unconditioned food stimuli.
Paper: Effects of Aβ exposure on long-term associative memory and its neuronal mechanisms in a defined neuronal network. Lenzie Ford, et al. Sci Rep. 2015;5:10614. PMC4448550, Figure 8
Pathway figure: Effects of AB exposure on long-term associative memory and its neuronal mechanisms in a defined neuronal network
